Pyridoxal 5'-phosphate salvage in Aliivibrio fischeri (strain ATCC 700601 / ES114) (Vibrio fischeri)

Class: Cofactor metabolism

Sub-pathway: pyridoxal 5'-phosphate from pyridoxal
Step 1 of 1: Pyridoxal kinase PdxY, gene pdxY (VF_2056), UniProt Q5E345, EC 2.7.1.35
  pyridoxal + ATP = pyridoxal 5'-phosphate + ADP + H(+) [RHEA:10224]
  Cofactors: Mg(2+)
  Evidence for the pathway: by sequence model

Sub-pathway: pyridoxal 5'-phosphate from pyridoxamine 5'-phosphate
Step 1 of 1: Pyridoxine/pyridoxamine 5'-phosphate oxidase, gene pdxH (VF_A1161), UniProt Q5DYB5, EC 1.4.3.5
  pyridoxamine 5'-phosphate + O2 + H2O = pyridoxal 5'-phosphate + H2O2 + NH4(+) [RHEA:15817]
  pyridoxine 5'-phosphate + O2 = pyridoxal 5'-phosphate + H2O2 [RHEA:15149]
  Cofactors: FMN
  Function: Catalyzes the oxidation of either pyridoxine 5'-phosphate (PNP) or pyridoxamine 5'-phosphate (PMP) into pyridoxal 5'-phosphate (PLP).
  Evidence for the pathway: by sequence model

Sub-pathway: pyridoxal 5'-phosphate from pyridoxine 5'-phosphate
Step 1 of 1: Pyridoxine/pyridoxamine 5'-phosphate oxidase, gene pdxH (VF_A1161), UniProt Q5DYB5, EC 1.4.3.5
  pyridoxamine 5'-phosphate + O2 + H2O = pyridoxal 5'-phosphate + H2O2 + NH4(+) [RHEA:15817]
  pyridoxine 5'-phosphate + O2 = pyridoxal 5'-phosphate + H2O2 [RHEA:15149]
  Cofactors: FMN
  Evidence for the pathway: by sequence model
